Pathway figure: Schema showing proposed outline of the signaling events post-e-cigarette (e-cig) inhalation
Paper: Acute exposure to e-cigarettes causes inflammation and pulmonary endothelial oxidative stress in nonsmoking, healthy young subjects. Shampa Chatterjee, et al. Am J Physiol Lung Cell Mol Physiol. 2019 Aug 1;317(2):L155-L166. PMC6734380, Fig. 8
Text mining of the figure suggests these Homo sapiens genes: ICAM2, ICAM3, ICAM1, ICAM4, ICAM5, CRP

Caption: Schema showing proposed outline of the signaling events post-e-cigarette (e-cig) inhalation. Non-nicotinized e-cig inhalation as an initiator of vascular inflammation and oxidative stress. The detrimental chemical species that are inhaled from e-cig trigger an endothelial signaling pathway that drives inflammation and oxidative stress and also increases the inflammatory burden of the circulating blood.
